# rhomboid
KEGG ortholog K23461
Symbol: RHO
EC: 3.4.21.105

Pathways
* Dorso-ventral axis formation (map04320)

Functional classification
* KEGG Orthology (KO) > Brite Hierarchies > Protein families: metabolism > Peptidases and inhibitors
* Enzymes > 3. Hydrolases > 3.4  Acting on peptide bonds (peptidases) > 3.4.21  Serine endopeptidases > 3.4.21.105  rhomboid protease
* Peptidases and inhibitors > Serine peptidases > Family S54: Rhomboid family

Genes in model organisms
* Drosophila melanogaster (fruit fly): rho

Cross-references
* TC: 9.B.104.2.1

References
* Bier E et al. rhomboid, a gene required for dorsoventral axis establishment and peripheral nervous system development in Drosophila melanogaster. Genes Dev 4:190-203 (1990) PMID:2110920
* Urban S et al. Drosophila rhomboid-1 defines a family of putative intramembrane serine proteases. Cell 107:173-82 (2001) doi:10.1016/S0092-8674(01)00525-6
